Metabolic and signaling pathway crosstalk in tissues of animals with high inherent aerobic capacity (HIAC) and animals with low inherent aerobic capacity (LIAC)
Cell Signaling Pathways in Mammary Carcinoma Induced in Rats with Low versus High Inherent Aerobic Capacity. Tymofiy Lutsiv, et al. Int J Mol Sci. 2019 Mar;20(6):1506. PMC6470785, Figure 5

Metabolic and signaling pathway crosstalk in tissues of animals with high inherent aerobic capacity (HIAC) and animals with low inherent aerobic capacity (LIAC). (A) Greater fatty acid oxidation is upregulated by activity of AMPK and SIRT1 at the expense of glucose metabolism. Acetyl-CoA from TCA and β-oxidation activate PDK and impedes glycolysis from glucose oxidation by inhibiting PDH, whereas post TCA citrate inhibits HK and PFK attenuating glycolysis and undergoes ACLY-mediated conversion into acetyl-CoA. Further carboxylation of cytosolic acetyl-CoA into malonyl CoA is impeded by AMPK-induced inhibition of ACC. AMPK also downregulates lipogenesis (FASN, ACC) by inhibiting mTOR-SREBP-1 pathway and induces glucose uptake by upregulating GLUTs. SREBP-1 is also downregulated by SIRT1 which is in crosstalk with AMPK. In addition, inactive SRC, STAT3, AKT and PKA-CREB factors and corresponding signaling pathways are associated with HIAC tissues. Altogether, such metabolic and signaling pattern leads to cell cycle arrest (via p21 and p27), induction of apoptosis (via increase in BAX and decrease in BCL-2 levels), as well as increase in mitochondrial function (via PGC 1α); (B) glucose metabolism is upregulated in LIAC tissues at the expense of fatty acid oxidation leading to production of ROS and anabolic metabolism: AKT signaling induces glycolysis via GLUTs, HK, PFK; GLUTs are also induced by AKT-mTOR-mediated upregulation of HIF-1α and c-MYC factors; AKT-mTOR-SREBP1-stimulated ACLY and ACC promotes conversion of malonyl-CoA which inhibits CPT-1 and subsequent β oxidation of fatty acids. In turn, AKT-mTOR-SREBP1-stimulated FASN utilizes malonyl-CoA and increases lipogenesis. AKT is downstream target of SRC and FAK which can affect activity of one another. SRC also activates STAT3 and ERK1/2. cAMP, produced from stimulation of β2-AR stimulation, activates EPAC-1, which also activates ERK1/2. cAMP also activates PKA. Common downstream target of AKT, ERK1/2, and PKA is CREB. All of these as well as Notch signaling pathway induce angiogenesis (via VEGF), cell cycle progression (via stimulation of cyclin D and inhibition of p21 and p27) and downregulate apoptosis (by inducing BCL-2 and lowering BAX). Factors detected in our experimental analyses are depicted in orange, whereas those obtained from literature analyses are in gray.

Automatic matches of the figure's words to Homo sapiens gene names (unchecked): SRC, ACLY, STAT3, MTOR, FASN, BAX, FLT1, IGF1R
